Metabolic pathway from glucose to 3-methyl-1-butanol
Engineering of an Escherichia coli Strain for the Production of 3-Methyl-1-Butanol . Michael R. Connor, et al. Appl Environ Microbiol. 2008 Sep;74(18):5769-5775. PMC2547049, F1

Metabolic pathway from glucose to 3-methyl-1-butanol. All genes are from E. coli unless otherwise noted. BS, B. subtilis; LL, L. lactis; SC, S. cerevisiae.
